Interdependent roles for hypoxia inducible factor and nuclear factorKB in hypoxic inflammation
Interdependent roles for hypoxia inducible factor and nuclear factor-κB in hypoxic inflammation. Cormac T Taylor. J Physiol. 2008 Sep 1;586(Pt 17):4055-4059. PMC2652186, F1

During chronic inflammation, decreased tissue perfusion and increased energy demand causes hypoxia. This leads to inhibition of hydroxylases (PHD/FIH) and subsequent stabilization and transactivation of HIF. Simultaneous activation of the NF-κB pathway leads to transcriptional up-regulation of HIF mRNA expression which facilitates the activation of HIF signalling.

Candidate Homo sapiens genes, from OCR of the figure and alias matching: IKBKG, ARNT2, NFKB1, EPAS1, CHUK, HIF1A, IKBKB, HIF3A, ARNT
